Possible Homo sapiens genes, matched automatically to the figure's text: HFE, STEAP3, SMAD4, HAMP

Caption: Post-translational regulation of iron homeostasis. Iron is absorbed through the enterocyte (A). It is first reduced by DcytB and transported by DMT1 into the cell, and it is either stored or exported from the cell by the action of hephaestin and ferroportin. Two iron atoms bind transferrin, which transports iron to target tissues. (B) Iron can be stored in hepatocytes in the storage protein ferritin. The liver is the main producer of hepcidin, and its expression can be induced by HJV/BMP-BMP receptor, or by TfR2/HFE through the Smad4 or ERK/MAPK pathways, respectively. (C) In the bone marrow, reticulocytes take in transferrin-bound iron to make Hb. The TfR/transferrin-iron complex is internalized by endocytosis. Acidification of the endosome induces the release of iron from transferrin. Iron is reduced and exported into the cytoplasm and used for Hb synthesis in the mitochondria. TfR and transferrin are recycled back to the cell membrane. (D) RBCs transport the synthesized Hb and are involved in oxygen and CO2 exchange with different tissues. (E) Effete RBCs are recycled via the reticuloendothelial system. Macrophages phagocytose the RBCs and recycle the iron. (F) AT secretes adipokines, including pro-inflammatory cytokines such as IL-6 that induce hepcidin expression via the JAK/STAT3 pathway. It is not confirmed whether hepcidin made in AT goes into circulation. (G) Transferrin and hepcidin go to different tissues in the body that utilize iron. (H) PBMCs are one of the cell types that express ferroportin. Hepcidin binds ferroportin and induces its internalization and degradation, increasing the intracellular iron pool. (I) Different proteins are found in circulation, and their levels affect or are affected by iron status. AT, adipose tissue; DcytB, duodenal cytochrome B; DMT1, divalent metal transporter 1; Fpn, ferroportin; Hamp, hepcidin gene; Hb, hemoglobin; HJV, hemojuvelin; IL-6, interleukin 6; JAK/STAT3, Janus kinase/signal transducer and activator of transcription 3; PBMCs, peripheral blood mononuclear cells; RBCs, red blood cells; STEAP3, six-transmembrane epithelial antigen of the prostate 3; TfR, transferrin receptor. Source for histology images: Wheater's functional histology: a text and colour atlas (112).
Paper: Iron Biology, Immunology, Aging, and Obesity: Four Fields Connected by the Small Peptide Hormone Hepcidin. Maria Carlota Dao, et al. Adv Nutr. 2013 Nov;4(6):602-617. PMC3823507, F1
Pathway figure: Post-translational regulation of iron homeostasis
